Inhibition of voltage gated Ca2+ channels via Gbeta/gamma subunits

Organism: Homo sapiens
Source: Reactome R-HSA-997272

Parent pathway: Activation of GABAB receptors

GABA B receptors are coupled to Gproteins and function by increasing the K+ and decreasing the Ca2+ inside the cell. The increase in K+ increases the negative membrane potential of the cell thereby hyper polarizing the cell which inhibits the release of neurotransmitters. The decrease in Ca2+ also inhibits neurotransmitter in two ways; first by preventing the fusion of synaptic vesicles containing the neurotransmitter with the plasma membrane and second by decreasing the Ca2+ dependent recruitment of synaptic vesicles to the plasma membrane. In particular GABA B receptors inhibit voltage gated Ca2+ channels via the activity of Gbeta/Ggamma subunits of G proteins.
PMID: 20655490, 20655481

Steps in order:

1. Association of GABA B receptor with G protein beta-gamma subunits
Activation of GABA B receptors by GABA stimulates Gi/o proteins releasing the G beta gamma subunit that binds to voltage dependent Ca2+ channels.
Equation: GABBR1:GABBR2:GABA + G-protein beta-gamma complex => GABA B receptor G-protein beta-gamma complex
Compartment: plasma membrane
Catalysed by: GABBR1:GABBR2:GABA, G protein-coupled GABA receptor activity
Where:
  GABBR1:GABBR2:GABA = complex of GABBR1:GABBR2, GABA
  GABBR1:GABBR2 = complex of GABBR2, GABBR1
  GABA = gamma-aminobutyric acid zwitterion
  G-protein beta-gamma complex = complex of G-protein gamma subunit, GNB
  G-protein gamma subunit = any of GNG2, GNG3, GNG4, GNG5, GNG7, GNG8, GNGT2, GNG10, GNG11, GNG12, GNG13, GNGT1
  GNB = any of GNB1, GNB2, GNB3, GNB4, GNB5
  GABA B receptor G-protein beta-gamma complex = complex of GABBR1:GABBR2:GABA, G-protein beta-gamma complex
PMID: 20453851
Follows, from another pathway: GABAB heterodimeric receptor binds GABA (in GABA B receptor activation)
Next: step 2

2. Binding of Gbeta/gamma to GIRK/Kir3 channels
The release of G beta gamma from Gi/o enables binding of G beta gamma to GIRK/Kir3 K+ channels.
Equation: Kir heterotetramers + GABA B receptor G-protein beta-gamma complex => GABA B receptor G-protein beta-gamma and Kir3 channel complex
Compartment: plasma membrane
Catalysed by: GABBR1:GABBR2:GABA, G protein-coupled GABA receptor activity
Where:
  Kir heterotetramers = any of Kir2.1:Kirx.x heterotetramer, Kir3 heterotetramer, Kir4.1:Kir5.1 heterotetramer, Kir4.2:Kir5.1 heterotetramer
  Kir2.1:Kirx.x heterotetramer = complex of 2 Kirx.x that interacts with Kir2.1, 2 KCNJ2
  Kirx.x that interacts with Kir2.1 = any of KCNJ10, KCNJ12, KCNJ4, KCNJ16
  Kir3 heterotetramer = complex of 4 Kir3.x channels
  Kir3.x channels = any of KCNJ3, KCNJ6, KCNJ9, KCNJ5
  Kir4.1:Kir5.1 heterotetramer = complex of 2 KCNJ16, 2 KCNJ10
  Kir4.2:Kir5.1 heterotetramer = complex of 2 KCNJ15, 2 KCNJ16
  GABA B receptor G-protein beta-gamma and Kir3 channel complex = complex of Kir heterotetramers, GABA B receptor G-protein beta-gamma complex
PMID: 20655490
Follows, from another pathway: GABAB heterodimeric receptor binds GABA (in GABA B receptor activation)
Next: step 3

3. Activation of GIRK/Kir3 Channels
Binding of G beta gamma activates the GIRK/Kir3 channels that allow the efflux of K+ out of the cell resulting in a hyperpolarized membrane potential. This negative membrane potential prevents the activation of voltage dependent Ca2+ channels.
Equation: K+ [cytosol] => K+ [extracellular region]
Catalysed by: GABA B receptor G-protein beta-gamma and Kir3 channel complex [plasma membrane], G-protein activated inward rectifier potassium channel activity (active unit: Kir heterotetramers)
PMID: 17185339

Participating genes (29): GABBR1, GABBR2, GNB1, GNB2, GNB3, GNB4, GNB5, GNG10, GNG11, GNG12, GNG13, GNG2, GNG3, GNG4, GNG5, GNG7, GNG8, GNGT1, GNGT2, KCNJ10, KCNJ12, KCNJ15, KCNJ16, KCNJ2, KCNJ3, KCNJ4, KCNJ5, KCNJ6, KCNJ9